RHEA:50472: anthraniloyl-CoA anthraniloyltransferase

Enzyme classification: EC 2.3.1.262, anthraniloyl-CoA anthraniloyltransferase
Equation: anthraniloyl-CoA + malonyl-CoA + H(+) = (2-aminobenzoyl)acetyl-CoA + CO2 + CoA
Left side:
- anthraniloyl-CoA [anthraniloyl-CoA(4−)]: CHEBI:57331; formula C28H37N8O17P3S, charge -4; SMILES CC(C)(COP(=O)([O-])OP(=O)([O-])OC[C@H]1O[C@@H](n2cnc3c(N)ncnc32)[C@H](O)[C@@H]1OP(=O)([O-])[O-])[C@@H](O)C(=O)NCCC(=O)NCCSC(=O)c1ccccc1N
- malonyl-CoA [malonyl-CoA(5−)]: CHEBI:57384; formula C24H33N7O19P3S, charge -5; SMILES CC(C)(COP(=O)([O-])OP(=O)([O-])OC[C@H]1O[C@@H](n2cnc3c(N)ncnc32)[C@H](O)[C@@H]1OP(=O)([O-])[O-])[C@@H](O)C(=O)NCCC(=O)NCCSC(=O)CC(=O)[O-]
- H(+) [hydron]: CHEBI:15378; formula H, charge 1; SMILES [H+]
Right side:
- (2-aminobenzoyl)acetyl-CoA [2-aminobenzoylacetyl-CoA(4−)]: CHEBI:131447; formula C30H39N8O18P3S, charge -4; SMILES CC(C)(COP(=O)([O-])OP(=O)([O-])OC[C@H]1O[C@@H](n2cnc3c(N)ncnc32)[C@H](O)[C@@H]1OP(=O)([O-])[O-])[C@@H](O)C(=O)NCCC(=O)NCCSC(=O)CC(=O)c1ccccc1N
- CO2 [carbon dioxide]: CHEBI:16526; formula CO2, charge 0; SMILES O=C=O
- CoA [coenzyme A(4−)]: CHEBI:57287; formula C21H32N7O16P3S, charge -4; SMILES CC(C)(COP(=O)([O-])OP(=O)([O-])OC[C@H]1O[C@@H](n2cnc3c(N)ncnc32)[C@H](O)[C@@H]1OP(=O)([O-])[O-])[C@@H](O)C(=O)NCCC(=O)NCCS
Reaction SMILES (left to right): CC(C)(COP(=O)([O-])OP(=O)([O-])OC[C@H]1O[C@@H](N2C=NC3=C2N=CN=C3N)[C@H](O)[C@@H]1OP(=O)([O-])[O-])[C@@H](O)C(=O)NCCC(=O)NCCSC(=O)C1=CC=CC=C1N.CC(C)(COP(=O)([O-])OP(=O)([O-])OC[C@H]1O[C@@H](N2C=NC3=C2N=CN=C3N)[C@H](O)[C@@H]1OP(=O)([O-])[O-])[C@@H](O)C(=O)NCCC(=O)NCCSC(=O)CC(=O)[O-].[H+]>>CC(C)(COP(=O)([O-])OP(=O)([O-])OC[C@H]1O[C@@H](N2C=NC3=C2N=CN=C3N)[C@H](O)[C@@H]1OP(=O)([O-])[O-])[C@@H](O)C(=O)NCCC(=O)NCCSC(=O)CC(=O)C1=CC=CC=C1N.O=C=O.CC(C)(COP(=O)([O-])OP(=O)([O-])OC[C@H]1O[C@@H](N2C=NC3=C2N=CN=C3N)[C@H](O)[C@@H]1OP(=O)([O-])[O-])[C@@H](O)C(=O)NCCC(=O)NCCS
Status: approved, chemically balanced.
Cross-references: MetaCyc RXN-17710; KEGG R11588
Comment: Multi-step reaction: RHEA:50476 and RHEA:38543.

Enzymes curated in Swiss-Prot (1 proteins, 1 organisms):
- Pseudomonas aeruginosa (strain ATCC 15692 / DSM 22644 / CIP 104116 / JCM 14847 / LMG 12228 / 1C / PRS 101 / PAO1): pqsD, Anthraniloyl-CoA anthraniloyltransferase (P20582; experimental; PMID:18728009, PMID:19694421, PMID:21425231, PMID:22992202, PMID:24239007)

Literature: PMID:19694421, PMID:25960261, PMID:24239007
